Phentermine (USAN/INN)
KEGG drug D05458

[Properties]
  Formula: C10H15N
  Exact mass: 149.1204
  Mol weight: 149.23

[Efficacy]
  Appetite suppressant

[Targets]
  SLC6A2 (NAT1)
  SLC6A3 (DAT1)
  SLC6A4 (HTT)
  MAO

[Pathways of the targets]
  Synaptic vesicle cycle (hsa04721)
  Serotonergic synapse (hsa04726)
  Dopaminergic synapse (hsa04728)

[Class]
  Gastrointestinal agent
  DG01705  Anoretic
  DG01704  Phenethylamine anorexic

[Classification]
  Anatomical Therapeutic Chemical (ATC) classification > A ALIMENTARY TRACT AND METABOLISM > A08 ANTIOBESITY PREPARATIONS, EXCL. DIET PRODUCTS > A08A ANTIOBESITY PREPARATIONS, EXCL. DIET PRODUCTS > A08AA Centrally acting antiobesity products > A08AA01 Phentermine
  Drug groups > Gastrointestinal agent > DG01705  Anoretic > DG01704  Phenethylamine anorexic > DG00102  Phentermine
  Target-based classification of drugs > Transporters > Solute carrier family > SLC6 > SLC6A2 (NAT1)
  Target-based classification of drugs > Transporters > Solute carrier family > SLC6 > SLC6A3 (DAT1)
  Target-based classification of drugs > Transporters > Solute carrier family > SLC6 > SLC6A4 (HTT)
  Target-based classification of drugs > Enzymes > Oxidoreductases (EC1) > Amine oxidases > MAO
  Narcotics and psychotropics in Japan [br08308.html] > Psychotropics by Cabinet order Article 3 (78 substances)

[Comment]
  Component of Ionamin (TN)
  Same as: C07438
  ATC code: A08AA01
  Chemical structure group: DG00102
  Product (DG00102): D05459<US>
  Product (mixture): D11710<US>

[Cross-references]
  CAS: 122-09-8
  PubChem: 47207127
  ChEBI: 8080
  LigandBox: D05458
  J-GLOBAL: J5.348A
